A mathematical model

Component x1
  values: x1 = 10.0607 cell
  d(x1)/dtime = alpha1 * x1^g11 * x2^g21 - beta1 * x1
Component x2
  values: x2 = 212.132 cell
  d(x2)/dtime = alpha2 * x1^g12 * x2^g22 - beta2 * x2
Component z
  values: z = 100 percent
  d(z)/dtime = k2 * y2 - k1 * y1
Component y1
  y1 = {x1 - x1_bar if x1 > x1_bar; otherwise 0}
Component y2
  y2 = {x2 - x2_bar if x2 > x2_bar; otherwise 0}
Component x1_bar
  x1_bar = (beta1 / alpha1)^((1 - g22) / gamma) * (beta2 / alpha2)^(g21 / gamma)
Component x2_bar
  x2_bar = (beta1 / alpha1)^(g12 / gamma) * (beta2 / alpha2)^((1 - g11) / gamma)
Component model_parameters
  values: alpha1 = 3 flux, beta1 = 0.2 first order rate constant, alpha2 = 4 first order rate constant, beta2 = 0.02 first order rate constant, k1 = 0.24 percent per cell per day, k2 = 0.0017 percent per cell per day, g11 = 0.5, g12 = 1, g22 = 0
  gamma = g12 * g21 - (1 - g11) * (1 - g22)
  g21 = {0.15 if time >= 1 and time < 2; otherwise -0.5}

This is Mathematical model of paracrine interactions between osteoclasts and osteoblasts predicts anabolic action of parathyroid hormone on bone (CellML model, repository ModelEngineering/ExplorerSB).

Publication: PMID 15860557

This CellML model runs in both OpenCell and COR to recreate the published results (figure 2A part 3 the red line). The parameter values have been set to those listed in the main body of the paper with the exception that g12=1.4, k2=0.00075, and g21 increases to 0.15 for one day (day 1-day2). Other figures from the paper can be created by altering these parameter values in the CellML model.
ABSTRACT: To restore falling plasma calcium levels, PTH promotes calcium liberation from bone. PTH targets bone-forming cells, osteoblasts, to increase expression of the cytokine receptor activator of nuclear factor kappaB ligand (RANKL), which then stimulates osteoclastic bone resorption. Intriguingly, whereas continuous administration of PTH decreases bone mass, intermittent PTH has an anabolic effect on bone, which was proposed to arise from direct effects of PTH on osteoblastic bone formation. However, antiresorptive therapies impair the ability of PTH to increase bone mass, indicating a complex role for osteoclasts in the process. We developed a mathematical model that describes the actions of PTH at a single site of bone remodeling, where osteoclasts and osteoblasts are regulated by local autocrine and paracrine factors. It was assumed that PTH acts only to increase the production of RANKL by osteoblasts. As a result, PTH stimulated osteoclasts upon application, followed by compensatory osteoblast activation due to the coupling of osteoblasts to osteoclasts through local paracrine factors. Continuous PTH administration resulted in net bone loss, because bone resorption preceded bone formation at all times. In contrast, over a wide range of model parameters, short application of PTH resulted in a net increase in bone mass, because osteoclasts were rapidly removed upon PTH withdrawal, enabling osteoblasts to rebuild the bone. In excellent agreement with experimental findings, increase in the rate of osteoclast death abolished the anabolic effect of PTH on bone. This study presents an original concept for the regulation of bone remodeling by PTH, currently the only approved anabolic treatment for osteoporosis.
The original paper reference is cited below:
Mathematical model of paracrine interactions between osteoclasts and osteoblasts predicts anabolic action of parathyroid hormone on bone, Komarova SV, 2005, Endocrinology, 146, 3589-3595. PubMed ID: 15860557